SC-66 compound
Rattus norvegicus, Comparative Toxicogenomics Database, MeSH C000598518

Interactions in context:
- SC-66 compound inhibits the reaction [SIRT4 protein inhibits the reaction [Doxorubicin results in decreased expression of BCL2 protein]] (PMID 35134463)
- SC-66 compound inhibits the reaction [SIRT4 protein inhibits the reaction [Doxorubicin results in increased expression of and results in increased lipidation of MAP1LC3B protein]] (PMID 35134463)
- SC-66 compound inhibits the reaction [SIRT4 protein inhibits the reaction [Doxorubicin results in decreased phosphorylation of MTOR protein]] (PMID 35134463)
- SC-66 compound inhibits the reaction [SIRT4 protein inhibits the reaction [Doxorubicin results in decreased expression of SQSTM1 protein]] (PMID 35134463)
